Organism: Homo sapiens

Steps in order:

Reaction 1: a 3-methyl-branched 2,3,4-saturated fatty acid + ATP + coenzyme A → a 3-methyl-branched 2,3,4-saturated fatty acyl-CoA + AMP + diphosphate
The enzyme from rat liver was shown to utilize phytanate, a 3-methyl branched, long chain, saturated fatty acid as substrate (PMID 8978480).
The enzyme was shown to utilize the 3-methyl branched fatty acid phytanate as substrate (PMID 10198260).
a 3-methyl-branched 2,3,4-saturated fatty acid + ATP + coenzyme A -> a 3-methyl-branched 2,3,4-saturated fatty acyl-CoA + diphosphate + AMP
Takes place in: cytosol
Enzyme or catalyst: long-chain-fatty-acid--CoA ligase 1 (ACSL1) | FATP-2 (SLC27A2) [peroxisomal membrane] (EC 6.2.1.-)
Where:
  a 3-methyl-branched 2,3,4-saturated fatty acid: any of phytanate
  a 3-methyl-branched 2,3,4-saturated fatty acyl-CoA: any of phytanoyl-CoA
References, PMID: 21683154, 8978480, 10198260
Followed by: step 2

Reaction 2: a 3-methyl-branched 2,3,4-saturated fatty acyl-CoA + 2-oxoglutarate + oxygen → a 2-hydroxy-3-methyl-branched 2,3,4-saturated fatty acyl-CoA + succinate + CO2
a 3-methyl-branched 2,3,4-saturated fatty acyl-CoA + O2 + 2-oxoglutarate -> a 2-hydroxy-3-methyl-branched 2,3,4-saturated fatty acyl-CoA + CO2 + succinate
Takes place in: cytosol
Enzyme or catalyst: PhyH [peroxisome] with cofactor Fe2+ (EC 1.14.11.-)
Where:
  a 2-hydroxy-3-methyl-branched 2,3,4-saturated fatty acyl-CoA: any of 2-hydroxyphytanoyl-CoA
References, PMID: 21683154, 10767344, 8954107
Followed by: step 3

Reaction 3: a 2-hydroxy-3-methyl-branched 2,3,4-saturated fatty acyl-CoA → a fatty aldehyde + formyl-CoA
a 2-hydroxy-3-methyl-branched 2,3,4-saturated fatty acyl-CoA -> a fatty aldehyde + formyl-CoA
Takes place in: cytosol
Enzyme or catalyst: 2-HPCL with cofactor Mg2+, thiamin diphosphate (EC 4.1.-.-)
Where:
  a fatty aldehyde = fatty aldehyde
  2-HPCL = complex of 4 2-HPCL (HACL1)
References, PMID: 21683154, 21708296
Followed by: step 4, step 6

Reaction 4: a fatty aldehyde + NAD+ + H2O → a 2,3,4-saturated fatty acid + NADH + 2 H+
a fatty aldehyde + NAD+ + H2O -> a 2,3,4-saturated fatty acid + NADH + 2 H+
Takes place in: cytosol
EC 1.2.1.-
Where:
  a 2,3,4-saturated fatty acid = 2,3,4-saturated fatty acid(1-)
Followed by: step 5

Reaction 5: a 2,3,4-saturated fatty acid + ATP + coenzyme A → a 2,3,4-saturated fatty acyl CoA + AMP + diphosphate
ATP + coenzyme A + a 2,3,4-saturated fatty acid -> diphosphate + AMP + a 2,3,4-saturated fatty acyl CoA
Takes place in: cytosol
Enzyme or catalyst: long-chain-fatty-acid--CoA ligase 1 (ACSL1) | FATP-2 (SLC27A2) [peroxisomal membrane] | LACS 3 (ACSL3) | LACS 6 (ACSL6) | hBG1 (ACSBG1) | LACS 5 (ACSL5) | LACS 4 (ACSL4) | fatty-acid-Coenzyme A ligase, long-chain 6 | Long-chain-fatty-acid--CoA ligase ACSBG2 (EC 6.2.1.3)
Where:
  a 2,3,4-saturated fatty acyl CoA = 2,3,4-saturated fatty acyl CoA(4-)
References, PMID: 10548543, 10198260

Reaction 6: formyl-CoA + H2O → formate + coenzyme A + H+
H2O + formyl-CoA -> coenzyme A + H+ + formate
Takes place in: cytosol
EC 3.1.2.10

Participating genes (11): ACSBG1, ACSBG2, ACSL1, ACSL3, ACSL4, ACSL5, ACSL6, HACL1, PHYH, SLC27A2, fatty-acid-Coenzyme A ligase, long-chain 6

Name of the pathway: fatty acid alpha-oxidation II
HumanCyc (Pathway Commons 12) PWY66-387

General Background The major pathway for fatty acid degradation in organisms ranging from bacteria to humans is fatty acid β-oxidation. However, pathways for fatty acid α-oxidation and ω-oxidation have also been characterized in plants and animals (see MetaCyc pathways under fatty-acid-degradation). A mammalian peroxisomal fatty acid α-oxidation pathway for β-methyl branched (3-methyl branched) long chain fatty acids is shown here. Because the presence of a methyl group at C-3 prevents the third step of β-oxidation, it is first removed by α-oxidation, allowing the fatty acid to enter β-oxidation (reviewed in (PMID 21683154) and in (PMID 17956236)). The most well studied substrate for this pathway is phytanate (phytanic acid), a branched chain, saturated fatty acid comprising a C16 backbone and four methyl groups, one of which is at the C-3 position. In humans it is not synthesized, but is obtained in the diet. phytanate is produced from phytol, a breakdown product of chlorophyll. phytanate is synthesized by rumen bacteria in ruminants, and is also found in marine animals. In humans phytanate derived from the diet is converted to cpd-206. Humans can also metabolize phytol to cpd-206 (reviewed in (PMID 16799769) and (PMID 21683154)). A deficiency of peroxisomes, or key peroxisomal metabolic pathways can give rise to several disorders including Refsum's disease. This disease can be caused by mutations in gene hs03003. Such mutations result in elevated phytanate levels that have pathological consequences (reviewed in (PMID 16799769)). An ortholog of 2-hydroxyphytanoyl-CoA lyase encoded by gene hs05516 was identified in Caenorhabditis elegans suggesting that this peroxisomal α-oxidation pathway may also be present in invertebrates (PMID 10468558). In addition to the α-oxidation of β-methyl branched fatty acids, 2-hydroxylated straight chain (unbranched) fatty acids may also undergo peroxisomal α-oxidation (see pathway fatty acid alpha-oxidation III). These even numbered, long chain or very long chain fatty acids are oxidized to odd-chain-length fatty acids. Such 2-hydroxy fatty acids are found in a subset of mammalian sphingolipids where they are present as the N-acyl chain of ceramide (reviewed in (PMID 20026285)). A fatty acid 2-hydroxylase encoded by gene hs02454 was recently identified as a catalyzing this C-2 hydroxylation ( (PMID 15337768, 15863841, 15644336, 21708296, 22517924) and reviewed in (PMID 17956236)). About This Pathway In the first step of this fatty acid α-oxidation pathway, a β-methyl branched long chain fatty acid (e.g. phytanate) that is present in plasma is taken up by the liver. It is activated to its coenzyme A (CoA) derivative in mitochondria, endoplasmic reticulum or peroxisomes. The exact acyl CoA synthetase(s) involved remain unclear, but the products of genes hs07766 and hs06695 (ACSVL1) can activate phytanate, as shown for the rat (PMID 8978480) and human (PMID 10198260) enzymes, respectively. In the second step the fatty acyl-CoA derivative (e.g. cpd-206) is hydroxylated in the peroxisome by the product of hs03003 to produce a 2-hydroxy-fatty-acyl-CoA (e.g. 2-hydroxyphytanoyl-coa) (reviewed in (PMID 21683154)). The lyase encoded by gene hs05516 then cleaves the 2-hydroxy-fatty-acyl-CoA to produce a fatty aldehyde (e.g. cpd-14674) that has been shortened by one carbon unit (an n-1 aldehyde), and formyl-coa (PMID 9276483). An aldehyde dehydrogenase reaction oxidizes the aldehyde to the corresponding fatty acid (e.g. pristanate). It has been shown that peroxisomes contain pristanal dehydrogenase activity, as do mitochondria and microsomes (PMID 11341778). No gene(s) has yet been identified that encodes this aldehyde dehydrogenase, although ALDH3A2 (FALDH) has been suggested (PMID 9662422, 17510064) and reviewed in (PMID 21683154). Following production of the shortened fatty acid by α-oxidation, it is again activated to its CoA ester. It remains to be established which isoform(s) of ASCL or ACSVL catalyzes this reaction, although ACSVL1 can activate pristanate (PMID 10198260). The formyl-coa is hydrolyzed to formate which is exported from the peroxisome to the cytosol and used in folate metabolism (see pathway )pwy-2201). No hydrolase has been identified for this reaction, which may occur nonenzymatically ( (PMID 9276483) and reviewed in (PMID 21683154, 20558530)). The shortened fatty acyl-CoA derivative (e.g. cpd-14675) produced in peroxisomes, or a fatty acyl-CoA that was taken up into peroxisomes from the cytosol, then undergoes limited peroxisomal β oxidation (three cycles in the case of cpd-14675) (PMID 9469587). The human peroxisomal β oxidation pathway is similar to the plant pathway (see MetaCyc pwy-5136). The products are then shuttled into mitochondria and undergo further rounds of β oxidation by either carnitine-dependent or carnitine-independent routes. These routes are tissue-dependent (reviewed in (PMID 21683154)) (see pathway )fatty acid beta-oxidation I). The enzymes of this pathway accept both R and S isomers of the substrates. An α-methylacyl-CoA racemase has been proposed to convert racemic pristanate to its S isomer before it enters β-oxidation ( (PMID 10191284) and in (PMID 16186124)). The various mechanisms of peroxisomal import and export of metabolites involved in this pathway are also under investigation and include the porin encoded by PXMP2, as well as carrier proteins such as that encoded by SLC25A17 (reviewed in (PMID 21683154)). As noted above, long chain, or very long chain fatty acids hydroxylated at the C-2 position can also enter α-oxidation (PMID 15337768). After CoA esterification and cleavage by the hs05516 encoded lyase, the resulting aldehyde joins the common pathway (PMID 15644336, 22517924).
References, PMID: 21683154